# AATF (apoptosis antagonizing transcription factor)

Organism: Homo sapiens
Source: OmniPath curated transcription factor targets

Targets, with the resources that list them (5):
- KLK3 (kallikrein related peptidase 3): SIGNOR, TRRUST; PMID 23146908
- CDKN1A (cyclin dependent kinase inhibitor 1A): TRRUST; PMID 17157788
- MYC (MYC proto-oncogene, bHLH transcription factor): TRRUST; PMID 20549547
- TP53 (tumor protein p53): TRRUST; PMID 17157788
- BAX (BCL2 associated X, apoptosis regulator): SIGNOR, TRRUST; PMID 22909821
